MARK4 (microtubule affinity regulating kinase 4)
Homo sapiens, iPTMnet

Substrates (phosphorylation sites) (2):
- MAPT (microtubule associated protein tau): S579 (UniProt); PMID 15546861
- MARK4 (microtubule affinity regulating kinase 4): S26 (HPRD); T214 (HPRD); PMID 17192257
